# Clopamide (USAN/INN)
KEGG drug D02460
Also called: Aquex (TN)

Properties
  Formula: C14H20ClN3O3S
  Exact mass: 345.0914
  Mol weight: 345.85

Efficacy
  Antihypertensive, Diuretic

Class
  Cardiovascular agent
  DG03231  Antihypertensive
  DG02992  Thiazide related diuretic
  DG01690  Sulfonamide diuretic
  DG02992  Thiazide related diuretic

Classification
  Anatomical Therapeutic Chemical (ATC) classification > C CARDIOVASCULAR SYSTEM > C03 DIURETICS > C03B LOW-CEILING DIURETICS, EXCL. THIAZIDES > C03BA Sulfonamides, plain > C03BA03 Clopamide
  Drug groups > Cardiovascular agent > DG03231  Antihypertensive > DG02992  Thiazide related diuretic
  Drug groups > Cardiovascular agent > DG01690  Sulfonamide diuretic > DG02992  Thiazide related diuretic

Comment
  Sulfonamide derivative
  ATC code: C03BA03

Cross-references
  CAS: 636-54-4
  PubChem: 17396657
  LigandBox: D02460
  NIKKAJI: J9.450A
